Ortholog: member of the syntaxin family of t-SNAREs
KEGG ortholog K08499
Symbol: TLG1

[Pathways]
SNARE interactions in vesicular transport (map04130)

[Functional classification]
KEGG Orthology (KO) > Brite Hierarchies > Protein families: genetic information processing > Membrane trafficking
Membrane trafficking > SNARE > SNAP-25[C] (Qc) > STX6

[Genes in model organisms]
Saccharomyces cerevisiae (budding yeast): TLG1
Schizosaccharomyces pombe (fission yeast): tlg1

[References]
Holthuis JC et al. Two syntaxin homologues in the TGN/endosomal system of yeast. EMBO J 17:113-26 (1998) PMID:9427746
